SynGO synapse annotation of Rpl32
Organism: Mus musculus
Type: Gene Ontology causal activity model
Rationale: Suppl. Table S1 row 3390. Experimental description: "In-depth protein profiling of the postsynaptic density from mouse hippocampus using data-independent acquisition proteomics."

Annotated activities:
1. activity of Rpl32 [cell fractionation, mass spectrometry: PMID 25211037]
   occurs in: synapse (part of hippocampal formation) [PMID 25211037]

Gene products: Rpl32